Kinase or kinase group: EIF2AK2
Species: Hepatitis delta virus
Database: Phospho.ELM

Substrates and sites (1):
- Q6DUC3: S177 FVPSMLDVPESPFTRTGEGLD; T180 SMLDVPESPFTRTGEGLDVRG; T182 LDVPESPFTRTGEGLDVRGNQ; PMID 11152499
